1-hydroxy-3-{[2-(1,1-dimethylallyl)-indol-3-yl]methyl}-4H,6H,7H,8H-pyrrolo[1,2-a]pyrazine (cpd38691) in ModelSEED biochemistry

formula C21H25N3O, charge 0; SMILES C=CC(C)(C)c1[nH]c2ccccc2c1CC1=NC(=O)C2CCCN2C1; InChIKey XGCDVNZWMWAWEV-UHFFFAOYSA-N

Synonyms: 1-hydroxy-3-{[2-(2-methylbut-3-en-2-yl)-1H-indol-3-yl]methyl}-4,6,7,8-tetrahydropyrrolo[1,2-a]pyrazin-2-ium; 1-hydroxy-3-{[2-(2-methylbut-3-en-2-yl)-1H-indol-3-yl]methyl}-4H,6H,7H,8H-pyrrolo[1,2-a]pyrazin-2-ium; 3-[[2-(2-methylbut-3-en-2-yl)-1H-indol-3-yl]methyl]-4,6,7,8-tetrahydropyrrolo[1,2-a]pyrazin-2-ium-1-ol

MetaCyc CPD-25423; ChEBI 145675

Formed in:
- NADPH + 1-hydroxy-3-{[2-(1,1-dimethylallyl)-indol-3-yl]methyl}-6H,7H,8H-5lambda(5)-pyrrolo[1,2-a]pyrazine <=> NADP + 1-hydroxy-3-{[2-(1,1-dimethylallyl)-indol-3-yl]methyl}-4H,6H,7H,8H-pyrrolo[1,2-a]pyrazine (rxn55234)
Consumed in:
- 1-hydroxy-3-{[2-(1,1-dimethylallyl)-indol-3-yl]methyl}-4H,6H,7H,8H-pyrrolo[1,2-a]pyrazine <=> (+)-premalbrancheamide (rxn55235)